Potential Application and Promising Role of Targeted Therapy in Pulmonary Arterial Hypertension
The Potential Application and Promising Role of Targeted Therapy in Pulmonary Arterial Hypertension. Meng-Chien Willie Hsieh, et al. Biomedicines. 2022 Jun;10(6):1415. PMC9220101, F1

Three conventional pathways in PAH pathogenesis. In the endothelin pathway, vascular endothelial cells release endothelin-1, which induces vascular smooth muscle proliferation and vasoconstriction. In the NO/cGMP and prostacyclin pathway, the functional anti-proliferative and vasodilative ability of NO and prostacyclin signaling are hindered by PDE5 and prostacyclin synthase deficiency, respectively, which result in vascular smooth muscle proliferation and vasoconstriction, and further PAH pathogenesis. Red arrow: downregulated; Black arrow: upregulated.
